Glutamate Metabolism in Shigella flexneri 2a str. 2457T
Subsystem of iS_1188, a genome-scale metabolic model of Shigella flexneri 2a str. 2457T. It holds 5 reactions and 9 genes.

1. Glutaminase, EC 6.3.5.2, 4.3.3.6, 6.3.5.5, 1.4.7.1, 6.3.5.4, 3.5.1.2, 6.3.4.2, 1.4.1.13, 3.5.1.38
   L-Glutamine + H2O → L-Glutamate + Ammonium  (periplasm)
   Genes: ansB [S3157]

2. Glutaminase, EC 6.3.5.2, 4.3.3.6, 6.3.5.5, 1.4.7.1, 6.3.5.4, 3.5.1.2, 6.3.4.2, 1.4.1.13, 3.5.1.38
   L-Glutamine + H2O → L-Glutamate + Ammonium  (cytosol)
   Genes: pabB [S1531] or ybaS [S0437] or yneH [S1696]

3. Glutamine synthetase, EC 6.3.1.2
   ATP + L-Glutamate + Ammonium → ADP + L-Glutamine + H+ + Phosphate  (cytosol)
   Genes: glnA [S3806] or S1384

4. Glutamate synthase (NADPH), EC 1.4.1.13
   2-Oxoglutarate + L-Glutamine + H+ + NADPH → 2 L-Glutamate + NADP+  (cytosol)
   Genes: gltB [S3470] and gltD [S3471]

5. Glutamate Decarboxylase, EC 4.1.1.15
   L-Glutamate + H+ → 4-Aminobutanoate + CO2  (cytosol)
   Genes: gadB [S1867]